Pathway figure: Transcriptome and proteome profiles of sugar metabolic (SM) genes/proteins in five fungi
Paper: Multi‐Omics Analyses Reveal Divergent Molecular Mechanisms Underlying Plant Biomass Conversion by Five Fungi. Mao Peng, et al. Microbiologyopen. 2025 Dec;14(6). PMC12714826, F4

Caption: Transcriptome and proteome profiles of sugar metabolic (SM) genes/proteins in five fungi. (A) Total number of significantly higher and lower expressed SM genes for each specific SM pathway that have been identified from comparative transcriptome analysis of each species. (B) Total number of significantly higher and lower produced SM enzymes for each specific SM pathway that have been identified from comparative proteome analysis of each species (C) The expressional difference of predicted SM genes between fungi grown on two substrates. Each gene name and related expression pattern are shown next to corresponding enzymatic reactions in the sugar metabolic network. The DEGs from different species are shown in specific colors, while the genes with no significant change between two substrates are shown in grey and the ortholog gene missing in specific species are shown in white
